pyrimidine deoxyribonucleotides de novo biosynthesis I

Organisms with evidence: Saccharomyces cerevisiae, Homo sapiens, Arabidopsis thaliana, Escherichia coli str. K-12 substr. MG1655, Saccharomyces cerevisiae S288C, Campylobacter jejuni subsp. jejuni NCTC 11168 = ATCC 700819, Lathyrus oleraceus, Mycobacterium tuberculosis H37Rv, Glycine max, Methanocaldococcus jannaschii, Halobacterium salinarum, Aquifex aeolicus VF5, Thermotoga maritima, Chlamydia trachomatis
Source: MetaCyc

Identifier: PWY-7184
Pathway class: Metabolic Clusters; Pyrimidine Deoxyribonucleotide De Novo Biosynthesis
Part of: superpathway of pyrimidine deoxyribonucleotides de novo biosynthesis (E. coli); superpathway of pyrimidine deoxyribonucleotides de novo biosynthesis
Expected taxonomic range: Archaea; Eukaryota; Bacteria
Key reactions: thymidylate synthase

Reaction steps:
1. UDP + a reduced thioredoxin => dUDP + an oxidized thioredoxin + H2O (EC 1.17.4.1; UDPREDUCT-RXN)
   enzyme: UDP reductase [Saccharomyces cerevisiae], encoded by RNR2 (YJL026W) + RNR4 (YGR180C) + RNR1 (YER070W), RNR3 (YIL066C)
   enzyme: UDP reductase [Homo sapiens], encoded by RRM1 (P23921) + RRM2 (P31350); cofactors: binuclear non-heme iron cluster; located in cytosol
   enzyme: UDP reductase [Arabidopsis thaliana], encoded by RNR1 (At2g21790) + RNR2A (At3g23580); cofactors: binuclear non-heme iron cluster
   enzyme: UDP reductase [Escherichia coli], encoded by nrdA (b2234) + nrdB (b2235); located in cytosol
2. ATP + dUDP => ADP + dUTP (EC 2.7.4.6; DUDPKIN-RXN)
   enzyme: dUDP kinase [Arabidopsis thaliana], encoded by NDPK1 (At4g09320)
   enzyme: dUDP kinase [Homo sapiens], encoded by NME1 (P15531) + NME2 (P22392)
   enzyme: dUDP kinase [Escherichia coli], encoded by ndk (b2518); located in cytosol
   enzyme: dUDP kinase [Saccharomyces cerevisiae], encoded by YNK1 (YKL067W)
3. dUTP + H2O => H+ + dUMP + diphosphate (EC 3.6.1.23, 3.6.1.9; DUTP-PYROP-RXN)
   enzyme: dUTP diphosphatase [Campylobacter jejuni], encoded by dut (Q0P8G4); cofactors: Mg2+; inhibited by 2'-deoxyuridine 5'-α,β-imido-diphosphate, dUMP
   enzyme: dUTP diphosphatase [Arabidopsis thaliana], encoded by DUT (At3g46940); cofactors: Mg2+
   enzyme: dUTP diphosphatase [Escherichia coli], encoded by dut (b3640); cofactors: Mg2+; inhibited by EGTA, dUDP (competitive), o-phenanthroline, EDTA, 2'-deoxyuridine 5'-α,β-imido-diphosphate (competitive); located in cytosol
   enzyme: dUTP pyrophosphohydrolase [Escherichia coli], encoded by nudI (b2251); located in cytosol
   enzyme: deoxyuridine 5'-triphosphate nucleotidohydrolase [Homo sapiens], encoded by DUT (P33316); cofactors: Mg2+; located in mitochondrion, nucleus
4. a 5,10-methylenetetrahydrofolate + dUMP => dTMP + a 7,8-dihydrofolate (EC 2.1.1.45; THYMIDYLATESYN-RXN)
   enzyme: thymidylate synthase [Escherichia coli], encoded by thyA (b2827); cofactors: Mg2+; activated by 2-mercaptoethanol; inhibited by a 5,10-methylenetetrahydrofolate (competitive); located in cytosol
   enzyme: 5,10-methylenetetrahydrofolate:dUMP C-methyltransferase [Pisum sativum], encoded by dhfrts1 (Q8L6F0)
   enzyme: dTMP synthase [Mycobacterium tuberculosis], encoded by thyA (Rv2764c); inhibited by 1843U89, F-dUMP
   enzyme: thymidylate synthase [Glycine max], encoded by DHFR-TS (P51820)
   enzyme: thymidylate synthase [Methanocaldococcus jannaschii], encoded by MJ0757
   enzyme: thymidylate synthase [Homo sapiens], encoded by TYMS (OK/SW-cl.29)
5. ATP + dTMP => ADP + dTDP (EC 2.7.4.12, 2.7.4.13, 2.7.4.9; DTMPKI-RXN)
   enzyme: dTMP kinase [Escherichia coli], encoded by tmk (b1098); cofactors: Mg2+; inhibited by ammonium, 5-iodo-2'-dUMP (competitive), dCTP, ATP, dTTP, K+, dUMP (competitive), Na+; located in cytosol
   enzyme: thymidylate kinase [Homo sapiens], encoded by DTYMK (P23919)
   enzyme: thymidylate kinase [Saccharomyces cerevisiae], encoded by CDC8 (YJR057W)
   enzyme: thymidylate kinase [Arabidopsis thaliana], encoded by TMPK (At5g59440); located in cytosol, mitochondrial lumen
   enzyme: dTMP kinase [Mycobacterium tuberculosis], encoded by tmk (Rv3247c); cofactors: Mg2+; inhibited by 3'-azido-3'-deoxythymidine 5'-phosphate (competitive)
6. ATP + dTDP => ADP + dTTP (EC 2.7.4.6; DTDPKIN-RXN)
   enzyme: dTDP kinase [Escherichia coli], encoded by adk (b0474), ndk (b2518); located in cytosol
   enzyme: dTDP kinase [Homo sapiens], encoded by NME1 (P15531) + NME2 (P22392)
   enzyme: dTDP kinase [Halobacterium salinarum], encoded by ndk (VNG_1160G); cofactors: Mg2+
   enzyme: dTDP kinase [Arabidopsis thaliana], encoded by NDPK1 (At4g09320)
   enzyme: dTDP kinase [Saccharomyces cerevisiae], encoded by YNK1 (YKL067W)
7. H2O + CTP => H+ + phosphate + CDP (EC 3.6.1.15; RXN-12195)
   enzyme: CTP triphosphatase [Homo sapiens], encoded by NTPCR (Q9BSD7)
   enzyme: CTP phosphatase [Aquifex aeolicus], encoded by THEP1 (aq_1292)
   enzyme: CTP triphosphatase, gene not recorded (protein nucleoside-triphosphatase); cofactors: Mn2+, Mg2+; inhibited by ADP (competitive), diphosphate (noncompetitive), sodium fluoride, vanadate
8. CDP + a reduced thioredoxin => dCDP + an oxidized thioredoxin + H2O (EC 1.17.4.1; CDPREDUCT-RXN)
   enzyme: CDP reductase [Arabidopsis thaliana], encoded by RNR1 (At2g21790) + RNR2A (At3g23580); cofactors: binuclear non-heme iron cluster
   enzyme: CDP reductase [Saccharomyces cerevisiae], encoded by RNR2 (YJL026W) + RNR4 (YGR180C) + RNR1 (YER070W), RNR3 (YIL066C)
   enzyme: CDP reductase [Escherichia coli], encoded by nrdA (b2234) + nrdB (b2235); located in cytosol
   enzyme: CDP reductase [Thermotoga maritima], encoded by nrdJ (O33839); cofactors: adenosylcobalamin; activated by dATP, Mg2+, Ca2+
   enzyme: CDP reductase [Homo sapiens], encoded by RRM1 (P23921) + RRM2 (P31350); cofactors: binuclear non-heme iron cluster; located in cytosol
   enzyme: CDP reductase [Chlamydia trachomatis], encoded by nrdB (CT_828) + nrdA (CT_827); activated by L-dithiothreitol, ATP, Mg2+; inhibited by dATP, hydroxyurea
9. ATP + dCDP => ADP + dCTP (EC 2.7.4.6; DCDPKIN-RXN)
   enzyme: dCDP kinase [Escherichia coli], encoded by adk (b0474), ndk (b2518); located in cytosol
   enzyme: dCDP kinase [Saccharomyces cerevisiae], encoded by YNK1 (YKL067W)
   enzyme: dCDP kinase [Homo sapiens], encoded by NME1 (P15531) + NME2 (P22392)
   enzyme: dCDP kinase [Arabidopsis thaliana], encoded by NDPK1 (At4g09320)

Genes (30): RNR2, RNR4, RNR1, RRM1, RRM2, RNR2A, nrdA, nrdB, RNR3, NDPK1, NME1, NME2, ndk, YNK1, dut, DUT, nudI, thyA, dhfrts1, DHFR-TS, MJ0757, TYMS, tmk, DTYMK, CDC8, TMPK, adk, NTPCR, THEP1, nrdJ
